# trastuzumab
Type: antibody
Organism: Homo sapiens
Identifier: DB00072

Targets:
- trastuzumab (antibody) down-regulates the activity of ERBB2 by binding. PMID 29017563
- trastuzumab (antibody) down-regulates the activity of SDC4 by binding. PMID 33810568